# ydzF to ydeN operon

Organism: Bacillus subtilis 168
Source: SubtiWiki

Genes in order:
1. ydzF (BSU_05270): MarR/DUF24 family transcription regulator
2. ydeN (BSU_05260): unknown
